Reactions and enzymes of one metabolic pathway
1. ATP + deamido-NAD+ + L-glutamine + H2O = AMP + diphosphate + NAD+ + L-glutamate
   enzyme: NAD+ synthase (EC 6.3.1.5) [Escherichia coli K-12 nadE; Bacillus subtilis subsp. subtilis str. 168 nadE]; NAD+ synthase (glutamine-hydrolysing) (EC 6.3.5.1) [Homo sapiens NADSYN1; Mus musculus Nadsyn1; Saccharomyces cerevisiae S288C QNS1; Arabidopsis thaliana At1g55090]
   note: natural substrates, nucleotide
   ids: KEGG R00257; MetaCyc NAD-SYNTH-GLN-RXN; BRENDA BR147
2. beta-nicotinamide D-ribonucleotide + H2O = D-ribose 5-phosphate + nicotinamide
   enzyme: NMN nucleosidase (EC 3.2.2.14); ADP-ribosyl cyclase/cyclic ADP-ribose hydrolase (EC 3.2.2.6) [Homo sapiens BST1, CD38, IL18RAP, IL18R1, IL1RAP, IL1R1, IL1RL1, IL1RL2, IL1RAPL1, IL1RAPL2, SARM1; Mus musculus Bst1, Cd38, Il18rap, Il18r1, Il1rap, Il1r1, Il1rl1, Il1rl2, Il1rapl1, Il1rapl2, Sarm1; Arabidopsis thaliana ADR2, CHL1, CHS1, CSA1, DSC1, DSC2, LAZ5, PP2A5, PP2A6, PP2A8, RBA1, RLM1A; Bacillus subtilis subsp. subtilis str. 168 yddK]
   note: natural substrates, nucleotide
   ids: KEGG R01270; MetaCyc NMNNUCLEOSID-RXN; BRENDA BR19226
3. nicotinate + 5-phospho-alpha-D-ribose 1-diphosphate + ATP + H2O = beta-nicotinate D-ribonucleotide + diphosphate + ADP + phosphate
   enzyme: nicotinate phosphoribosyltransferase (EC 6.3.4.21) [Homo sapiens NAPRT; Mus musculus Naprt; Saccharomyces cerevisiae S288C NPT1; Escherichia coli K-12 pncB; Arabidopsis thaliana NAPRT1, NAPRT2; Bacillus subtilis subsp. subtilis str. 168 pncB]
   note: natural substrates, nucleotide
   ids: KEGG R01724; MetaCyc NICOTINATEPRIBOSYLTRANS-RXN; BRENDA BR47484
4. nicotinic acid mononucleotide + H2O = nicotinic acid + ribose 5-phosphate
   enzyme: NMN nucleosidase (EC 3.2.2.14);  (EC 3.2.2.M4)
   note: natural substrates, nucleotide
   ids: MetaCyc RXN-8444; BRENDA BS115941
5. nicotinamide mononucleotide + H2O = nicotinamide riboside + phosphate
   enzyme: NAD+ diphosphatase (EC 3.6.1.22) [Homo sapiens FLAD1, NUDT12, NUDT13, NUDT6; Mus musculus Flad1, Nudt12, Nudt13, Nudt6; Saccharomyces cerevisiae S288C NPY1; Escherichia coli K-12 nudC; Arabidopsis thaliana NUDT10, NUDT19, NUDT1, NUDT2, NUDT4, NUDT6, NUDT7]; UDP-sugar diphosphatase (EC 3.6.1.45) [Escherichia coli K-12 ushA];  (EC 3.1.3); acid phosphatase (EC 3.1.3.2) [Homo sapiens ACP7, ACP5, ACP1, ACP2, ACP3; Mus musculus Acp7, Acp5, Acp1, Acp2, Acp3; Saccharomyces cerevisiae S288C PHO3, PHO5, PHO11, PHO12, DIA3, LTP1; Escherichia coli K-12 aphA; Arabidopsis thaliana PAP10, PAP11, PAP12, PAP13, PAP15, PAP17, PAP18, PAP19, PAP20, PAP21, PAP22, PAP23]; 5'-nucleotidase (EC 3.1.3.5) [Homo sapiens NT5C1A, NT5C1B, NT5C3A, NT5C3B, NT5C2, NT5E, ACP3; Mus musculus Nt5c1a, Nt5c1b, Nt5c3a, Nt5c3b, Nt5c2, Nt5e, Acp3; Saccharomyces cerevisiae S288C SMN1; Escherichia coli K-12 nagD, surE, ushA, yjjG, yrfG; Bacillus subtilis subsp. subtilis str. 168 yfkN, suhB, yutF]
   note: natural substrates, nucleotide
   ids: KEGG R02323; MetaCyc RXN-5841; BRENDA BS392887
6. H+ + nicotinate + D-ribulose 1-phosphate = beta-D-ribosylnicotinate + phosphate
   enzyme:  (EC 2.4.2)
   note: natural substrates
   ids: MetaCyc RXN-8442
7. nicotinamide + H2O = nicotinate + NH3
   enzyme: aryl-acylamidase (EC 3.5.1.13); nicotinamidase (EC 3.5.1.19) [Saccharomyces cerevisiae S288C PNC1; Escherichia coli K-12 pncA; Arabidopsis thaliana NIC1, NIC2, NIC3]; amidase (EC 3.5.1.4) [Saccharomyces cerevisiae S288C AMD2; Arabidopsis thaliana AMI1, At4g34880]
   note: natural substrates
   ids: KEGG R01268; MetaCyc NICOTINAMID-RXN; BRENDA BR26099
8. ATP + beta-nicotinate D-ribonucleotide = diphosphate + deamido-NAD+
   enzyme: nicotinamide-nucleotide adenylyltransferase (EC 2.7.7.1) [Homo sapiens NMNAT1, NMNAT2, NMNAT3; Mus musculus Nmnat1, Nmnat2, Nmnat3; Saccharomyces cerevisiae S288C NMA1, NMA2, POF1; Escherichia coli K-12 nadR; Arabidopsis thaliana NMNAT]; nicotinate-nucleotide adenylyltransferase (EC 2.7.7.18) [Homo sapiens NMNAT1, NMNAT2, NMNAT3; Mus musculus Nmnat1, Nmnat2, Nmnat3; Saccharomyces cerevisiae S288C NMA1, NMA2; Escherichia coli K-12 nadD; Arabidopsis thaliana NMNAT; Bacillus subtilis subsp. subtilis str. 168 nadD]
   note: natural substrates
   ids: KEGG R03005; MetaCyc NICONUCADENYLYLTRAN-RXN; SABIO-RK 11646,2857; BRENDA BR47865
9. nicotinamide riboside + H2O = nicotinamide + D-ribose
   enzyme: purine nucleosidase (EC 3.2.2.1) [Arabidopsis thaliana NSH3]; NMN nucleosidase (EC 3.2.2.14); uridine nucleosidase (EC 3.2.2.3) [Saccharomyces cerevisiae S288C URH1; Arabidopsis thaliana URH1, URH2]; ribosylpyrimidine nucleosidase (EC 3.2.2.8) [Escherichia coli K-12 rihB]
   note: natural substrates
   ids: KEGG R01273; MetaCyc RXN-8441; BRENDA BS214523,BS430911
10. ATP + beta-D-ribosylnicotinate = ADP + nicotinate beta-D-ribonucleotide
   enzyme: nicotinate riboside kinase (EC 2.7.1.173) [Homo sapiens NMRK1, NMRK2; Mus musculus Nmrk1, Nmrk2; Saccharomyces cerevisiae S288C NRK1]
   note: natural substrates, nucleotide
   ids: KEGG R03347; MetaCyc RXN-8443; BRENDA BR50054
11. NAD+ + H2O = 5'-AMP + NMN
   enzyme: ADP-ribose diphosphatase (EC 3.6.1.13) [Homo sapiens NUDT14, NUDT5, NUDT9; Mus musculus Nudt14, Nudt5, Nudt9; Saccharomyces cerevisiae S288C YSA1; Escherichia coli K-12 nudF; Arabidopsis thaliana At4g24730, NUDT10, NUDT14, NUDT23, NUDT2, NUDT4, NUDT6, NUDT7; Bacillus subtilis subsp. subtilis str. 168 nudF]; FAD diphosphatase (EC 3.6.1.18) [Homo sapiens FLAD1, NUDT6; Mus musculus Flad1, Nudt6; Saccharomyces cerevisiae S288C FPY1; Arabidopsis thaliana NUDT23]; ADP-sugar diphosphatase (EC 3.6.1.21) [Arabidopsis thaliana NUDT14]; NAD+ diphosphatase (EC 3.6.1.22) [Homo sapiens FLAD1, NUDT12, NUDT13, NUDT6; Mus musculus Flad1, Nudt12, Nudt13, Nudt6; Saccharomyces cerevisiae S288C NPY1; Escherichia coli K-12 nudC; Arabidopsis thaliana NUDT10, NUDT19, NUDT1, NUDT2, NUDT4, NUDT6, NUDT7]; UDP-sugar diphosphatase (EC 3.6.1.45) [Escherichia coli K-12 ushA]; nucleotide diphosphatase (EC 3.6.1.9) [Homo sapiens ASMTL, ENPP1, ENPP3, NUDT15; Mus musculus Enpp1, Enpp3, Nudt15; Saccharomyces cerevisiae S288C NPP1, NPP2, YOR111W; Escherichia coli K-12 yhdE, nudI; Bacillus subtilis subsp. subtilis str. 168 maf]; nicotinamide-nucleotide adenylyltransferase (EC 2.7.7.1) [Homo sapiens NMNAT1, NMNAT2, NMNAT3; Mus musculus Nmnat1, Nmnat2, Nmnat3; Saccharomyces cerevisiae S288C NMA1, NMA2, POF1; Escherichia coli K-12 nadR; Arabidopsis thaliana NMNAT]; oligonucleotidase (EC 3.1.13.3); phosphodiesterase I (EC 3.1.4.1) [Homo sapiens ENPP1, ENPP3, FAN1; Mus musculus Enpp1, Enpp3, Fan1; Saccharomyces cerevisiae S288C NPP1, NPP2; Arabidopsis thaliana FAN1]
   note: natural substrates
   ids: KEGG R00103; MetaCyc NADPYROPHOSPHAT-RXN; SABIO-RK 684; BRENDA BS139758
Gene names in square brackets are Swiss-Prot proteins with that EC number.

Pathway: NAD salvage (plants) (MetaCyc pathway; reactions matched in BKMS-react)